# GntR regulon

Organism: Tolumonas auensis DSM 9187
Source: RegPrecise 3
Regulator type: Transcription factor
Regulation mode: repressor
Size: 4 genes in 2 operons
Method: comparative genomics reconstruction; positions are relative to the first gene's start codon

Regulated operons:
- gntK-edd-eda. Sites: ACTTGTTACCGGTAACATGA at -90 (score 6.4); ACATGATACCGGTAACATGC at -76 (score 6.2). Genes: gntK (Tola_0778): Thermoresistant gluconokinase (EC 2.7.1.12); edd (Tola_0777): Phosphogluconate dehydratase (EC 4.2.1.12); eda (Tola_0776): 2-keto-3-deoxygluconate 6-phosphate aldolase (EC 4.1.2.14).
- gntT. Sites: GCATGTTACCGGTATCATGT at -190 (score 6.2); TCATGTTACCGGTAACAAGT at -176 (score 6.4). Genes: gntT (Tola_0779): High-affinity H+/gluconate symporter.

Biological process: Gluconate utilization
Effector: Gluconate
Regulator family: LacI
Regulator locus tag: Tola_0775
Regulog: GntR - Psychromonadaceae/Aeromonadales
